Candidate Homo sapiens genes, from OCR of the figure and alias matching: KLHL27, C9, PAM

Caption: Overview of the Taxol biosynthetic pathway. The boxed MEP Pathway is the plastidial route from pyruvate and glyceraldehyde 3-phosphate (via methylerythritol phosphate) for C5 (IPP and DMAPP) precursor supply. The abbreviations are: IPP, isopentenyl diphosphate; DMAPP, dimethylallyl diphosphate; IPPI, isopentenyl diphosphate isomerase; GGPPS, geranylgeranyl diphosphate synthase; TS, taxadiene synthase; and PAM, phenylalanine aminomutase. OPP denotes the diphosphate moiety; Ac and Bz denote acetyl and benzoyl groups, respectively. Because the relative order of C1 hydroxylation and oxetane formation is uncertain, the hypothetical intermediate illustrated could be at the level of an acylated hexaol rather than a heptaol bearing the C1 hydroxyl.
Paper: Taxol biosynthesis and molecular genetics. Rodney Croteau, et al. Phytochem Rev. ;5(1):75-97. PMC2901146, Figure 2
Pathway figure: Taxol biosynthetic pathway
